# (S)-2,3-epoxysqualene mutase (cyclizing, cycloartenol-forming)
KEGG reaction R03200

[Equation]
(S)-2,3-Epoxysqualene <=> Cycloartenol

[Compounds]
(S)-2,3-Epoxysqualene (C01054, C30H50O)
Cycloartenol (C01902, C30H50O)

[Substrate-product pairs]
(S)-2,3-Epoxysqualene / Cycloartenol (RC01582)

[Pathways]
Steroid biosynthesis (map00100)
Metabolic pathways (map01100)
Biosynthesis of secondary metabolites (map01110)

[Modules]
Phytosterol biosynthesis, squalene 2,3-epoxide => campesterol/sitosterol (M00917)

[Enzymes]
cycloartenol synthase (EC 5.4.99.8)

[Orthologs]
cycloartenol synthase (CAS1, K01853): Arabidopsis CAS1

[Cross-references]
RHEA: 21311
